PI4KB
Type: protein
Organism: Homo sapiens
Identifier: Q9UBF8
Protein name: Phosphatidylinositol 4-kinase beta

Targets:
1. PI4KB up-regulates Receptor_mediated_ endocytosis (phenotype) (indirect). PMID 22253445
2. PI4KB up-regulates the quantity of phosphatidylinositol 4-phosphate (small molecule) by chemical modification. PMID 22253445